Regulog: Fur - Vibrionales
Species: Vibrionales
Database: RegPrecise 3
Biological process: Iron homeostasis
Effector: Iron ion, (Fe2+)
Regulator family: FUR
Regulator type: Transcription factor
Regulation mode: repressor (activator)
Genomes: Vibrio vulnificus CMCP6 (77 genes); Vibrio parahaemolyticus RIMD 2210633 (91 genes); Vibrio cholerae O1 biovar eltor str. N16961 (63 genes); Photobacterium profundum SS9 (71 genes); Vibrio fischeri ES114 (70 genes); Vibrio angustum S14 (64 genes); Vibrio salmonicida LFI1238 (54 genes); Vibrio shilonii AK1 (67 genes); Vibrio splendidus LGP32 (90 genes); Vibrio harveyi ATCC BAA-1116 (94 genes)
Most common sites: AAATAAGATCAATTATCAATT, AATTGATAATTGATCTTATTT, AAATAAGAATTGATGTCATTT, AAATAAGAATAATTAGCACTA, TAATGATAATTATTATCGTTA, TATTGCGAATAATTCTCACTT

Regulated gene orthologs, most conserved first:
- COG3315 (O-Methyltransferase involved in polyketide biosynthesis): 10 of 10 genomes (VV1_1167, VP2944, VC0091, PBPRA0166, VF_2441, VAS14_21832, VSAL_I2892, VSAK1_13246, VS_3005, VIBHAR_00267)
- PF10952 (Protein of unknown function (DUF2753)): 10 of 10 genomes (VV1_3101, VP2110, VC1009, PBPRA2570, VF_0927, VAS14_05608, VSAL_I1864, VSAK1_20819, VS_0969, VIBHAR_02989)
- huvX (Putative heme iron utilization protein): 10 of 10 genomes (VV21616, VPA0428, VCA0908, PBPRA2101, VF_1227, VAS14_03953, VSAL_I1749, VSAK1_22239, VS_II0291, VIBHAR_05246)
- hutZ (Pyridoxamine 5'-phosphate oxidase-related putative heme iron utilization protein # hutZ): 10 of 10 genomes (VV21617, VPA0429, VCA0907, PBPRA2100, VF_1228, VAS14_03948, VSAL_I1748, VSAK1_22244, VS_II0292, VIBHAR_05247)
- PF11932 (hypothetical protein): 10 of 10 genomes (VV20364, VPA0151, VC1548, PBPRB0694, VF_A0192, VAS14_12504, VSAL_II0111, VSAK1_26760, VS_II0678, VIBHAR_06760)
- exbB1 (Biopolymer transport protein ExbB-related protein): 10 of 10 genomes (VV20363, VPA0152, VC1547, PBPRB0695, VF_A0193, VAS14_12499, VSAL_II0112, VSAK1_26755, VS_II0679, VIBHAR_06759)
- exbB2 (TonB system transport protein ExbB2): 10 of 10 genomes (VV20362, VPA0153, VC1546, PBPRB0696, VF_A0194, VAS14_12494, VSAL_II0113, VSAK1_26750, VS_II0680, VIBHAR_06758)
- tonB (Periplasmic protein TonB): 10 of 10 genomes (VV20360, VPA0155, VC1544, PBPRB0698, VF_A0196, VAS14_12484, VSAL_II0115, VSAK1_26740, VS_II0682, VIBHAR_06756)
- VC1543 (TPR domain protein, putative component of TonB system): 10 of 10 genomes (VV20359, VPA0156, VC1543, PBPRB0699, VF_A0197, VAS14_12479, VSAL_II0116, VSAK1_26735, VS_II0683, VIBHAR_06755)
- feoA (Ferrous iron transport protein A): 10 of 10 genomes (VV1_0149, VP0857, VC2078, PBPRB1905, VF_0833, VAS14_17796, VSAL_I2257, VSAK1_09003, VS_2234, VIBHAR_01363)
- feoB (Ferrous iron transport protein B): 10 of 10 genomes (VV1_0148, VP0858, VC2077, PBPRB1904, VF_0834, VAS14_04118, VSAL_I2258, VSAK1_09008, VS_2233, VIBHAR_01364)
- feoC (Ferrous iron transport protein C): 10 of 10 genomes (VV1_0147, VP0859, VC2076, PBPRA1060, VF_0835, VAS14_04123, VSAL_I2259, VSAK1_09013, VS_2232, VIBHAR_01365)
- PF11449 (Predicted manganese transporter, 11 TMS): 9 of 10 genomes (VV1_2889, VP1164, VC1688, PBPRB2013, VF_A0848, VSAL_II0074, VSAK1_04382, VS_2002, VIBHAR_01859)
- hutW (Radical SAM family protein HutW, similar to coproporphyrinogen III oxidase, oxygen-independent, associated with heme uptake): 9 of 10 genomes (VV21615, VPA0427, VCA0909, PBPRA2102, VF_1226, VSAL_I1750, VSAK1_22234, VS_II0290, VIBHAR_05245)
- exbD2 (TonB system transport protein ExbD2): 9 of 10 genomes (VV20361, VPA0154, PBPRB0697, VF_A0195, VAS14_12489, VSAL_II0114, VSAK1_26745, VS_II0681, VIBHAR_06757)
- tonB-hmu (Periplasmic protein TonB involved in hemin uptake): 9 of 10 genomes (VV21614, VPA0426, VCA0910, PBPRA2103, VF_1225, VAS14_03958, VSAK1_22229, VS_II0289, VIBHAR_05244)
- exbB-hmu (TonB system transport protein ExbB involved in hemin uptake): 9 of 10 genomes (VV21613, VPA0425, VCA0911, PBPRA2104, VF_1224, VAS14_03963, VSAK1_22219, VS_II0288, VIBHAR_05243)
- exbD-hmu (TonB system transport protein ExbD involved in hemin uptake): 9 of 10 genomes (VV21612, VPA0424, VCA0912, PBPRA2105, VF_1223, VAS14_03968, VSAK1_22214, VS_II0287, VIBHAR_05242)
- hmuT (Hemin ABC transporter, periplasmic hemin-binding protein): 9 of 10 genomes (VV21611, VPA0423, VCA0913, PBPRA2106, VF_1222, VAS14_03973, VSAK1_22209, VS_II0286, VIBHAR_05241)
- hmuU (Hemin ABC transporter, permease component): 9 of 10 genomes (VV21610, VPA0422, VCA0914, PBPRA2107, VF_1221, VAS14_03978, VSAK1_22204, VS_II0285, VIBHAR_05240)
- hmuV (Hemin ABC transporter, ATP-binding subunit): 9 of 10 genomes (VV21609, VPA0421, VCA0915, PBPRA2108, VF_1220, VAS14_03983, VSAK1_22199, VS_II0284, VIBHAR_05239)
- irpA (Iron-regulated protein A precursor): 9 of 10 genomes (VV1_2968, VP1920, VC1264, VF_1190, VAS14_01246, VSAL_I1786, VSAK1_04580, VS_1923, VIBHAR_02715)
- fbpA (Ferric iron ABC transporter, iron-binding protein): 9 of 10 genomes (VV1_1660, VP2491, VC0608, PBPRA3184, VF_2151, VAS14_20031, VSAL_I2588, VS_2518, VIBHAR_03435)
- VCA1041 (Phosphomannomutase): 9 of 10 genomes (VV20569, VPA0535, VCA1041, PBPRB0614, VF_1056, VAS14_13784, VSAK1_17622, VS_II0364, VIBHAR_06273)
- fhuD (ABC-type Fe3+-hydroxamate transport system, periplasmic component): 8 of 10 genomes (VV21012, VPA1437, VC0202, PBPRA1564, VF_A0159, VSAL_II0151, VS_2113, VIBHAR_06298)
- viuB (Vibriobactin utilization protein ViuB): 8 of 10 genomes (VV20837, VC2210, PBPRB1812, VF_A0823, VAS14_04423, VSAK1_05955, VS_II0412, VIBHAR_06920)
- fhuA (TonB-dependent outer membrane receptor for iron siderophores): 8 of 10 genomes (VV21337, VPA1435, VC0200, PBPRA1566, VF_A0784, VSAL_II0909, VS_II0501, VIBHAR_06299)
- VC0074 (conserved hypothetical protein): 8 of 10 genomes (VV1_1113, VP0074, VC0074, PBPRA3532, VAS14_22809, VSAK1_12905, VS_0088, VIBHAR_00530)
- VV1_2646 (ABC-type multidrug transport system, ATPase and permease component): 8 of 10 genomes (VV1_2646, VP1609, VF_1277, VAS14_02953, VSAL_I1541, VSAK1_05315, VS_1414, VIBHAR_02349)
- nrfB (Cytochrome c-type protein NrfB precursor): 8 of 10 genomes (VV1_3034, VP1928, PBPRA1259, VF_1553, VSAL_I1998, VSAK1_05595, VS_1932, VIBHAR_02726)
- nfrC (Putative nitrite reductase, Fe-S protein (NrfC)): 8 of 10 genomes (VV1_3033, VP1927, PBPRA1260, VF_1552, VSAL_I1999, VSAK1_05590, VS_1931, VIBHAR_02725)
- nrfD (Putative nitrate reductase, formate dependent (NrfD)): 8 of 10 genomes (VV1_3032, VP1926, PBPRA1261, VF_1551, VSAL_I2000, VSAK1_05585, VS_1930, VIBHAR_02723)
- fbpB (Ferric iron ABC transporter, permease protein): 8 of 10 genomes (VV1_1662, VP2490, VC0609, PBPRA3183, VF_2150, VAS14_20036, VSAL_I2587, VIBHAR_03434)
- fbpC (Ferric iron ABC transporter, ATP-binding protein): 8 of 10 genomes (VV1_1663, VP2489, VC0610, PBPRA3182, VF_2149, VAS14_20041, VSAL_I2586, VIBHAR_03433)
- sodA (Manganese superoxide dismutase (EC 1.15.1.1)): 7 of 10 genomes (VV1_1252, VP2860, VC2694, PBPRA2569, VAS14_05603, VS_2918, VIBHAR_00151)
- fhuC (ABC-type cobalamin/Fe3+-siderophores transport system, ATPase component): 7 of 10 genomes (VV21011, VPA1436, VC0201, PBPRA1565, VF_A0158, VSAL_II0150, VS_2112)
- fhuB (ABC-type Fe3+-siderophore transport system, permease component): 7 of 10 genomes (VV21013, VPA1438, VC0203, VF_A0160, VSAL_II0152, VS_2114, VIBHAR_06297)
- COG3016 (Conserved hypothetical iron-regulated protein): 7 of 10 genomes (VV1_2020, VP2161, PBPRA2792, VF_A0756, VAS14_06553, VSAL_II0868, VIBHAR_03054)
- vctP (iron(III) ABC transporter, periplasmic iron-compound-binding protein): 7 of 10 genomes (VV20842, VPA0657, VCA0227, VF_A0827, VSAK1_21214, VS_II1071, VIBHAR_06135)
- pqiA (Paraquat-inducible protein A): 7 of 10 genomes (VV1_2647, VP1610, VF_1276, VAS14_02958, VSAL_I1540, VSAK1_05320, VS_1413)
- pqiB (Paraquat-inducible protein B): 7 of 10 genomes (VV1_2648, VP1611, VF_1275, VAS14_02963, VSAL_I1539, VSAK1_05325, VS_1412)
- fhuE (Putative ferrichrome-iron receptor): 7 of 10 genomes (VPA0150, PBPRB1222, VF_A0191, VAS14_12509, VSAL_II0110, VS_II0677, VIBHAR_06761)
- VV20793 (Conserved hypothetical protein): 6 of 10 genomes (VV20793, VPA1494, PBPRB1172, VSAK1_17632, VS_II1376, VIBHAR_05095)
- VV20794 (ABC transporter, ATP-binding protein): 6 of 10 genomes (VV20794, VPA1495, PBPRB1173, VSAK1_17627, VS_II1377, VIBHAR_05094)
- ppaC (Manganese-dependent inorganic pyrophosphatase (EC 3.6.1.1)): 6 of 10 genomes (VV1_2888, VP1165, VC1687, VSAK1_04387, VS_2001, VIBHAR_01860)
- ptrB (Protease II (EC 3.4.21.83)): 6 of 10 genomes (VV21548, VPA1467, VCA0063, PBPRB0979, VF_A0333, VIBHAR_05127)
- hutR (TonB-dependent heme receptor HutR): 6 of 10 genomes (VV21549, VPA1466, VCA0064, PBPRB0978, VF_A0332, VIBHAR_05128)
- VCA0065 (Hypothetical with regulatory P domain of a subtilisin-like proprotein convertase): 6 of 10 genomes (VV21550, VPA1465, VCA0065, PBPRB0977, VF_A0331, VIBHAR_05131)
- VCA0066 (Hypothetical protein in cluster with HutR, VCA0066 homolog): 6 of 10 genomes (VV21551, VPA1464, VCA0066, PBPRB0976, VF_A0330, VIBHAR_05133)
- VV21178 (ABC-type dipeptide/oligopeptide/nickel transport system, ATPase component): 6 of 10 genomes (VV21178, VPA0004, VF_A0200, VAS14_10859, VS_II1528, VIBHAR_07043)
- vctD (Iron(III) ABC transporter, permease protein): 6 of 10 genomes (VPA0658, VCA0228, VF_A0826, VSAK1_21219, VS_II1070, VIBHAR_06134)
- vctB (Iron(III) ABC transporter, permease protein): 6 of 10 genomes (VPA0659, VCA0229, VF_A0825, VSAK1_21224, VS_II1068, VIBHAR_06133)
- vctC (Iron(III) ABC transporter, ATP-binding protein): 6 of 10 genomes (VPA0660, VCA0230, VF_A0824, VSAK1_21229, VS_II1067, VIBHAR_06132)
- iutA (Aerobactin siderophore receptor IutA,TonB-dependent): 5 of 10 genomes (VV21016, VPA0979, VF_A0165, VSAK1_20974, VS_2116)
- VCA0575 (Transcriptional regulator, LysR family): 5 of 10 genomes (VV20277, VPA0883, VCA0575, VSAK1_14742, VIBHAR_05788)
- VCA0067 (Hypothetical protein in cluster with HutR, VCA0067 homolog): 5 of 10 genomes (VV21552, VPA1463, VCA0067, VF_A0329, VIBHAR_05135)
- VV21177 (ABC-type oligopeptide transport system, ATPase component): 5 of 10 genomes (VV21177, VPA0003, VF_A0199, VAS14_10854, VS_II1529)
- VCA0003 (Conesrved hypothetical protein): 5 of 10 genomes (VV21176, VPA0002, VF_A0198, VAS14_10849, VS_II1530)
- bfd (Bacterioferritin-associated ferredoxin): 5 of 10 genomes (VV1_1340, VP2769, VC0364, PBPRA0317, VIBHAR_00053)
- bfr (Bacterioferritin): 5 of 10 genomes (VV1_1341, VP2768, VC0365, PBPRA0318, VIBHAR_00052)
- PF03929 (Uncharacterized protein involved in iron uptake): 5 of 10 genomes (VPA0157, PBPRB1213, VAS14_12444, VSAL_II0118, VS_II0685)
- PF10029 (Predicted periplasmic protein (DUF2271)): 5 of 10 genomes (VPA0158, PBPRB1212, VAS14_12439, VSAL_II0119, VS_II0686)
- cbiM (ABC-type Co2+ transport system, periplasmic component): 5 of 10 genomes (VPA0159, PBPRB1211, VAS14_12434, VSAL_II0120, VS_II0687)
- VIBHAR_06747 (conserved hypothetical protein): 5 of 10 genomes (VPA0160, PBPRB1210, VAS14_12429, VSAL_II0121, VS_II0688)
- VIBHAR_06746 (conserved hypothetical protein): 5 of 10 genomes (VPA0161, PBPRB1209, VAS14_12424, VSAL_II0122, VS_II0689)
- PF01297 (ABC transporter, metal-binding lipoprotein): 5 of 10 genomes (VPA0162, PBPRB1208, VAS14_12419, VSAL_II0123, VS_II0690)
- COG1121 (ABC-type Mn/Zn transport systems, ATPase component): 5 of 10 genomes (VPA0163, PBPRB1207, VAS14_12414, VSAL_II0124, VS_II0691)
- COG1108 (ABC-type Mn2+/Zn2+ transport systems, permease components): 5 of 10 genomes (VPA0164, PBPRB1206, VAS14_12409, VSAL_II0125, VS_II0692)
- COG0803 (ABC-type metal ion transport system, periplasmic component/surface adhesin): 5 of 10 genomes (VPA0165, PBPRB1205, VAS14_12404, VSAL_II0126, VS_II0693)
- fepA (TonB-dependent ferric achromobactin receptor): 5 of 10 genomes (VPA1657, VAS14_15544, VSAK1_22009, VS_II1128, VIBHAR_06011)
- VC1572 (hypothetical protein): 5 of 10 genomes (VP2872, VC1572, VAS14_13589, VS_2936, VIBHAR_00162)
- fumC (Fumarate hydratase class II (EC 4.2.1.2)): 5 of 10 genomes (VP2873, VC1573, VAS14_13594, VS_2937, VIBHAR_00163)
- VIBHAR_06920 (Siderophore-interacting protein ViuB): 5 of 10 genomes (VF_A0823, VAS14_04423, VSAK1_05955, VS_II0412, VIBHAR_06920)
- COG2132 (Multicopper oxidase): 4 of 10 genomes (VV1_0966, VSAK1_24319, VS_3101, VIBHAR_00368)
- torS (Methyl-accepting chemotaxis protein): 4 of 10 genomes (VV21555, VPA1462, VCA0068, VIBHAR_05136)
- VCA0743 (uroporphyrinogen decarboxylase): 4 of 10 genomes (VV20115, VPA0666, VS_II0548, VIBHAR_06129)
- PF00106 (Short chain dehydrogenase): 4 of 10 genomes (VP2146, VAS14_10544, VS_0942, VIBHAR_03037)
- hutA (TonB-dependent heme and hemoglobin receptor HutA ; TonB-dependent hemin , ferrichrome receptor): 4 of 10 genomes (PBPRA1535, VF_1234, VSAK1_23799, VIBHAR_05789)
- COG0778 (Nitroreductase): 4 of 10 genomes (PBPRA2593, VAS14_05758, VSAK1_03499, VS_0939)
- COG2910 (Putative NADH-flavin reductase): 4 of 10 genomes (PBPRB1864, VAS14_10719, VSAK1_01252, VIBHAR_02532)
- nrfA (Formate-dependent nitrite reductase, periplasmic cytochrome c552 subunit): 4 of 10 genomes (VF_1554, VSAL_I1997, VSAK1_05600, VS_1933)
- vibF (nonribosomal peptide synthetase VibF): 3 of 10 genomes (VV20831, VC2209, VIBHAR_02101)
- VV21338 (HTH-type transcription regulator, AraC-family): 3 of 10 genomes (VV21338, VS_II0500, VIBHAR_06300)
- VC0773 (Isochorismate synthase (EC 5.4.4.2) of siderophore biosynthesis # Vibriobactin-specific): 3 of 10 genomes (VV20835, VC0773, VIBHAR_01398)
- VC0772 (2,3-dihydroxybenzoate-AMP ligase (EC 2.7.7.58) # Vibriobactin-specific, VibE): 3 of 10 genomes (VV20836, VC0772, VIBHAR_01399)
- viuA (Ferric aerobactin receptor, TonB-dependent): 3 of 10 genomes (VV20843, VC2211, VIBHAR_01762)
- VV20568 (Cytochrome c oxidase polypeptide II (EC 1.9.3.1)): 3 of 10 genomes (VV20568, VPA0536, VIBHAR_06272)
- VV20567 (Cytochrome c oxidase polypeptide I (EC 1.9.3.1)): 3 of 10 genomes (VV20567, VPA0537, VIBHAR_06271)
- VV20566 (Cytochrome oxidase biogenesis protein Cox11-CtaG, copper delivery to Cox1): 3 of 10 genomes (VV20566, VPA0538, VIBHAR_06270)
- VV20565 (Cytochrome c oxidase polypeptide III (EC 1.9.3.1)): 3 of 10 genomes (VV20565, VPA0539, VIBHAR_06269)
- VC0426 (Predicted membrane protein): 3 of 10 genomes (VP2647, VSAK1_10253, VIBHAR_03638)
- COG4771 (Outer membrane receptor for ferrienterochelin, TonB-dependent): 3 of 10 genomes (PBPRB1825, VSAK1_03309, VS_2395)
- PF07690 (MFS transporter): 3 of 10 genomes (VF_A0157, VSAL_II0149, VS_2111)
- frdA (fumarate reductase, flavoprotein subunit): 3 of 10 genomes (VF_2334, VSAL_I2788, VSAK1_11298)
- frdB (fumarate reductase, iron-sulfur protein): 3 of 10 genomes (VF_2335, VSAL_I2789, VSAK1_11293)
- frdC (fumarate reductase, 15 kDa hydrophobic protein): 3 of 10 genomes (VF_2336, VSAL_I2790, VSAK1_11288)
- frdD (fumarate reductase, 13 kDa hydrophobic protein): 3 of 10 genomes (VF_2337, VSAL_I2791, VSAK1_11283)
- mntH (Manganese transport protein MntH): 3 of 10 genomes (VAS14_12039, VSAK1_15507, VIBHAR_04897)
- VV20830 (Non-ribosomal peptide synthetase modules, siderophore biosynthesis # vulnibactin-specific): 2 of 10 genomes (VV20830, VIBHAR_02109)
- vibH (Amide synthase component of siderophore synthetase # Vibriobactin-specific, VibH): 2 of 10 genomes (VV20844, VC0775)
- VC0771 (Isochorismatase (EC 3.3.2.1) of siderophore biosynthesis # Vibriobactin-specific, VibB): 2 of 10 genomes (VV20838, VC0771)
- VC0774 (2,3-dihydro-2,3-dihydroxybenzoate dehydrogenase (EC 1.3.1.28) # Vibriobactin-specific, VibA): 2 of 10 genomes (VV20834, VC0774)
- irgA (TonB-dependent receptor; Enterobactin receptor IrgA): 2 of 10 genomes (VP2602, VC0475)
- VPA1658 (Vibrioferrin ligase/carboxylase protein PvsA): 2 of 10 genomes (VPA1658, VS_II1129)
- VPA1659 (Vibrioferrin amide bond forming protein PvsB @ Siderophore synthetase superfamily, group B): 2 of 10 genomes (VPA1659, VS_II1130)
- VPA1660 (Vibrioferrin membrane-spanning transport protein PvsC): 2 of 10 genomes (VPA1660, VS_II1131)
- VPA1661 (Vibrioferrin amide bond forming protein PvsD @ Siderophore synthetase superfamily, group A): 2 of 10 genomes (VPA1661, VS_II1132)
- VPA1662 (Vibrioferrin decarboxylase protein PvsE): 2 of 10 genomes (VPA1662, VS_II1133)
- irgB (Iron-regulated virulence regulatory protein irgB): 2 of 10 genomes (VP2603, VC0474)
- viuP (Ferric vibriobactin, enterobactin transport system, substrate-binding protein ViuP (TC 3.A.1.14.6)): 2 of 10 genomes (VC0776, VS_1123)
- viuD (Ferric vibriobactin, enterobactin transport system, permease protein ViuD (TC 3.A.1.14.6)): 2 of 10 genomes (VC0777, VS_1124)
- viuG (Ferric vibriobactin, enterobactin transport system, permease protein ViuG (TC 3.A.1.14.6)): 2 of 10 genomes (VC0778, VS_1125)
- VIBHAR_01766 (Ferrichrome transport ATP-binding protein FhuC (TC 3.A.1.14.3)): 2 of 10 genomes (PBPRB1814, VIBHAR_01766)
- VSAK1_14737 (TonB-dependent hemin , ferrichrome receptor): 2 of 10 genomes (VAS14_03678, VSAK1_14737)
- VSAK1_04950 (TonB-dependent siderophore receptor): 2 of 10 genomes (VAS14_12284, VSAK1_04950)
- VIBHAR_01767 (hypothetical protein): 2 of 10 genomes (VSAL_II0573, VIBHAR_01767)
- fepB (ABC-type Fe3+-siderophores transport systems, periplasmic component): 2 of 10 genomes (VSAK1_22029, VIBHAR_06007)
- fepD (ABC-type Fe3+-siderophore transport system, permease component): 2 of 10 genomes (VSAK1_22024, VIBHAR_06008)
- VSAK1_18187 (TonB-dependent receptor): 2 of 10 genomes (VSAK1_18187, VS_1633)
- VV21010 (Hypothetical protein in aerobactin uptake cluster): 1 of 10 genomes (VV21010)
- VV20839 (Isochorismate pyruvate-lyase of siderophore biosynthesis # Vulnibactin-specific): 1 of 10 genomes (VV20839)
- PBPRB1816 (Ferrichrome transport system permease protein FhuB (TC 3.A.1.14.3)): 1 of 10 genomes (PBPRB1816)
- PBPRB1815 (ABC-type Fe3+-siderophore transport system, permease component): 1 of 10 genomes (PBPRB1815)
- fecB (Iron(III) dicitrate transport system, periplasmic iron-binding protein FecB (TC 3.A.1.14.1)): 1 of 10 genomes (PBPRB1817)
- iucA (aerobactin siderophore biosynthesis protein IucA): 1 of 10 genomes (VF_A0161)
- iucB (aerobactin siderophore synthesis protein IucB): 1 of 10 genomes (VF_A0162)
- iucC (aerobactin siderophore biosynthesis protein IucC): 1 of 10 genomes (VF_A0163)
- iucD (aerobactin siderophore biosynthesis protein IucD): 1 of 10 genomes (VF_A0164)
- sitA (Manganese ABC transporter, periplasmic-binding protein SitA): 1 of 10 genomes (VAS14_10539)
- sitB (Manganese ABC transporter, ATP-binding protein SitB): 1 of 10 genomes (VAS14_10534)
- sitC (Manganese ABC transporter, inner membrane permease protein SitC): 1 of 10 genomes (VAS14_10529)
- sitD (Manganese ABC transporter, inner membrane permease protein SitD): 1 of 10 genomes (VAS14_10524)
- fecD (Iron(III) dicitrate transport system permease protein FecD (TC 3.A.1.14.1)): 1 of 10 genomes (VAS14_13354)
- fecE (Iron(III) dicitrate transport ATP-binding protein FecE (TC 3.A.1.14.1)): 1 of 10 genomes (VAS14_13359)
- iscA (Iron binding protein IscA for iron-sulfur cluster assembly): 1 of 10 genomes (VS_1901)
- sufB (Iron-sulfur cluster assembly protein SufB): 1 of 10 genomes (VS_1902)
- sufC (Iron-sulfur cluster assembly ATPase protein SufC): 1 of 10 genomes (VS_1903)
- sufD (Iron-sulfur cluster assembly protein SufD): 1 of 10 genomes (VS_1904)
- sufS (Cysteine desulfurase (EC 2.8.1.7), SufS subfamily): 1 of 10 genomes (VS_1905)
- sufE (Sulfur acceptor protein SufE for iron-sulfur cluster assembly): 1 of 10 genomes (VS_1906)
- azu1 (Pseudoazurin (blue copper protein)): 1 of 10 genomes (VS_II0661)
- fepC (ABC-type Fe3+-siderophores transport system, ATPase component): 1 of 10 genomes (VIBHAR_06010)
- VIBHAR_01763 (Iron(III) dicitrate transport system, periplasmic iron-binding protein FecB (TC 3.A.1.14.1)): 1 of 10 genomes (VIBHAR_01763)
